Caption: The mechanism of the ubiquitin–proteasome system and its potential role in Alzheimer’s disease. The ubiquitin–proteasome system includes two successive steps: ubiquitination and proteasome degradation. Initially, ubiquitin is activated by a ubiquitin-activated enzyme (E1) in an ATP-dependent process. Then, the activated ubiquitin is transferred to a ubiquitin-conjugating-enzyme (E2). Finally, E2 transfers the ubiquitin moiety from E1 to the target protein, which is recognized and tagged by the ubiquitin–protein ligase (E3). Following this tagging, the polyubiquitinated substrates are transported to the 26S proteasome for degradation by the proteasome. Meanwhile, the UPS serves as a critical way to remove the accumulation of abnormal proteins and prevent the progression of AD. For example, as an important E3 ligase in the UPS, Parkin not only interacts directly with Aβ and decreases its accumulation, but also indirectly increases the clearance of Aβ via the proteasomal dependent pathway. CHIP is an E3 ubiquitin ligase that ubiquitinates Tau protein, thereby promoting the degradation of abnormally phosphorylated Tau protein. Moreover, the UCHL-1 is an E3 ligase and deubiquitination enzyme with the function of degrading abnormal protein and improving synaptic plasticity.
Paper: Roles and Mechanisms of the Protein Quality Control System in Alzheimer’s Disease. Yaping Liu, et al. Int J Mol Sci. 2022 Jan;23(1):345. PMC8745298, F4
Pathway figure: Roles and Mechanisms of the Protein Quality Control System in Alzheimer’s Disease
